Organism: Homo sapiens
Source: OmniPath curated transcription factor targets

Targets, with the resources that list them (23):
- ABCG2 (ATP binding cassette subfamily G member 2 (JR blood group)): CollecTRI, DoRothEA, ExTRI, GEREDB, NTNU.Curated, TRRUST; PMID 15917307, 20460431, 20804740, 21357443, 21678497
- AHRR (aryl hydrocarbon receptor repressor): CollecTRI, DoRothEA, ExTRI, KEGG, TRRUST; PMID 11742002, 18848529
- ARNT (aryl hydrocarbon receptor nuclear translocator): CollecTRI, DoRothEA, ExTRI, TRRUST; PMID 11238907, 14529614, 19255421, 23196670, 8631989
- BRCA1 (BRCA1 DNA repair associated): CollecTRI, DoRothEA, ExTRI, NTNU.Curated, TRRUST; PMID 11782367, 16489025, 18259752, 20631324, 22197621
- CA9 (carbonic anhydrase 9): CollecTRI, DoRothEA, GEREDB, Pavlidis2021, TRRUST; PMID 19154183
- CCND1 (cyclin D1): CollecTRI, DoRothEA, ExTRI, NTNU.Curated, TRRUST; PMID 24380854
- CCNG2 (cyclin G2): CollecTRI, DoRothEA, ExTRI, NTNU.Curated, TRRUST; PMID 22596188
- CYP1A1 (cytochrome P450 family 1 subfamily A member 1): CollecTRI, DoRothEA, DoRothEA-A, ExTRI, HOCOMOCO, HTRI, HTRIdb, KEGG, NTNU.Curated, Pavlidis2021, SIGNOR, TRRUST; PMID 10359656, 10496959, 10731723, 11207035, 11368516, 11516172, 12051991, 12139968 and 58 more
- CYP1A2 (cytochrome P450 family 1 subfamily A member 2): CollecTRI, DoRothEA, DoRothEA-A, ExTRI, GEREDB, HTRI, HTRIdb, Pavlidis2021, TRRUST; PMID 11043581, 11064004, 15028720, 15664428, 16636061, 17785579, 17959153, 18360687 and 8 more
- CYP1B1 (cytochrome P450 family 1 subfamily B member 1): CollecTRI, DoRothEA, DoRothEA-A, ExTRI, GEREDB, HOCOMOCO, HTRI, HTRIdb, KEGG, Pavlidis2021, SIGNOR, TRRUST; PMID 10051545, 12213569, 12376470, 12801909, 12859982, 14728982, 16115918, 17012224 and 16 more
- CYP2B6 (cytochrome P450 family 2 subfamily B member 6): CollecTRI, DoRothEA, TRRUST; PMID 19928584
- FOS (Fos proto-oncogene, AP-1 transcription factor subunit): CollecTRI, DoRothEA, DoRothEA-A, GEREDB, HTRI, HTRIdb, TRRUST; PMID 10478842, 14973392
- IL13 (interleukin 13): CollecTRI, DoRothEA, TRRUST; PMID 22981205
- IL1B (interleukin 1 beta): CollecTRI, CytReg, DoRothEA, ExTRI, GEREDB, TRRUST; PMID 14725856, 15019843, 23349129, 23452206
- IL6 (interleukin 6): CollecTRI, CytReg, DoRothEA, ExTRI, GEREDB, NTNU.Curated, Pavlidis2021, TRRUST; PMID 14678569, 18483242, 19703987, 20106948, 20511231, 21104991, 21996739, 22912337 and 1 more
- MFSD2A (MFSD2 lysolipid transporter A, lysophospholipid): CollecTRI, DoRothEA, ExTRI, NTNU.Curated, TRRUST; PMID 21736709
- MT2A (metallothionein 2A): CollecTRI, DoRothEA, ExTRI, NTNU.Curated, Pavlidis2021, TRRUST; PMID 23994556
- MYC (MYC proto-oncogene, bHLH transcription factor): CollecTRI, DoRothEA, ExTRI, FANTOM4, NTNU.Curated, TRRUST; PMID 11114727, 16091746
- PCNA (proliferating cell nuclear antigen): CollecTRI, DoRothEA, TRRUST; PMID 12417031
- RFC3 (replication factor C subunit 3): CollecTRI, DoRothEA, GEREDB, TRRUST; PMID 12417031, 20190398
- SOS1 (SOS Ras/Rac guanine nucleotide exchange factor 1): CollecTRI, DoRothEA, ExTRI, HOCOMOCO, HTRI, HTRIdb; PMID 20950586
- UGT1A1 (UDP glucuronosyltransferase family 1 member A1): CollecTRI, DoRothEA, ExTRI, Pavlidis2021, SIGNOR, TRRUST; PMID 15958654, 18172616, 19525444, 20201778
- UGT1A6 (UDP glucuronosyltransferase family 1 member A6): CollecTRI, DoRothEA, DoRothEA-A, ExTRI, GEREDB, HTRI, HTRIdb, NTNU.Curated, Pavlidis2021, TRRUST; PMID 11368516, 19525444, 19831498, 8068691, 9466822, 9762354

Transcription factor: AHR (aryl hydrocarbon receptor)
